RHEA:77471: pentan-2-one + hydrogen cyanide = (2S)-2-hydroxy-2-methylpentanenitrile

Participants:
- pentan-2-one: CHEBI:16472; formula C5H10O, charge 0; SMILES CCCC(C)=O
- hydrogen cyanide: CHEBI:18407; formula CHN, charge 0; SMILES C#N
- (2S)-2-hydroxy-2-methylpentanenitrile: CHEBI:197344; formula C6H11NO, charge 0; SMILES CCC[C@](C)(O)C#N
Reaction SMILES (left to right): CCCC(C)=O.C#N>>CCC[C@](C)(O)C#N
Status: approved, chemically balanced.
Gene Ontology function: GO:0052891 aliphatic (S)-hydroxynitrile lyase activity
Comment: Published in: Förster S., Roos J., Effenberger F., Wajant H. and Sprauer A. The first recombinant hydroxynitrile lyase and its application in the synthesis of (S)-cyanohydrins. Angew. Chem. Int. Ed. Engl. 35:437-439 (1996) DOI=10.1002/anie.199604371
Specific form of: a disubstituted aliphatic (S)-hydroxynitrile = a ketone + hydrogen cyanide (RHEA:56592)

Enzymes curated in Swiss-Prot (1 proteins, 1 organisms):
- Manihot esculenta (Cassava) (Jatropha manihot): HNL, (S)-hydroxynitrile lyase (P52705; experimental; PMID:8203915)
